MNXR119322: reaction in the MetaNetX namespace

Reaction: 3-sulfanylpropanoate (MNXM10054) + 2 H(+) (MNXM1) + 3-hydroxypropanoate (MNXM872) = 3,3'-Thiobispropanoic acid (MNXM117202) + H2O (WATER)
Mass and charge balanced.
Compounds:
- 3-sulfanylpropanoate (MNXM10054; chebi:86386), C3H5O2S, charge -1, SMILES O=C([O-])CCS
- H(+) (MNXM1; mnx:PROTON), H, charge 1, SMILES [H+]
- 3-hydroxypropanoate (MNXM872; chebi:16510), C3H5O3, charge -1, SMILES O=C([O-])CCO
- 3,3'-Thiobispropanoic acid (MNXM117202; chebi:165380), C6H10O4S, charge 0, SMILES O=C(O)CCSCCC(=O)O
- H2O (WATER; mnx:WATER), H2O, charge 0, SMILES [H]O[H]
EC numbers: 3.13.1

The same reaction in each source database:
- MetaCyc RXN-15370: 3,3'-thiodipropanoate + H2O => 3-sulfanylpropanoate + 3-hydroxypropanoate
- ModelSEED rxn44337: H2O + 3,3'-thiodipropanoate = Hydracrylic acid + 3-mercaptopropanoic acid
